Reaction: UDP-alpha-D-galacturonate (MNXM1092) + NAD(+) (MNXM8) = NADH (MNXM10) + UDP-alpha-D-glucuronate (MNXM1104890)
Not balanced or not checked.
Compounds:
- UDP-alpha-D-galacturonate (MNXM1092; chebi:57635), C15H19N2O18P2, charge -3, SMILES O=C1C=CN([C@@H]2O[C@H](COP(=O)([O-])OP(=O)([O-])O[C@H]3O[C@H](C(=O)[O-])[C@H](O)[C@H](O)[C@H]3O)[C@@H](O)[C@H]2O)C(=O)N1
- NAD(+) (MNXM8; chebi:57540), C21H26N7O14P2, charge -1, SMILES NC(=O)C1=CC=C[N+]([C@@H]2O[C@H](COP(=O)([O-])OP(=O)([O-])OC[C@H]3O[C@@H](N4C=NC5=C4N=CN=C5N)[C@H](O)[C@@H]3O)[C@@H](O)[C@H]2O)=C1
- NADH (MNXM10; chebi:57945), C21H27N7O14P2, charge -2, SMILES NC(=O)C1=CN([C@@H]2O[C@H](COP(=O)([O-])OP(=O)([O-])OC[C@H]3O[C@@H](N4C=NC5=C4N=CN=C5N)[C@H](O)[C@@H]3O)[C@@H](O)[C@H]2O)C=CC1
- UDP-alpha-D-glucuronate (MNXM1104890; chebi:58052), C15H19N2O18P2, charge -3, SMILES O=C1C=CN([C@@H]2O[C@H](COP(=O)([O-])OP(=O)([O-])O[C@H]3O[C@H](C(=O)[O-])[C@@H](O)[C@H](O)[C@H]3O)[C@@H](O)[C@H]2O)C(=O)N1

The same reaction in each source database:
- BiGG: 2 H+ + Nicotinamide adenine dinucleotide - reduced + UDP-D-glucuronate = Nicotinamide adenine dinucleotide + UDPgalacturonate

Names: UDP-galacturonate 4-epimerase

Source identifiers: BiGG GLA
MetaNetX MNXR100147
